Copper (part 10 of 14)
Homo sapiens, Comparative Toxicogenomics Database, MeSH D003300

- PRNP protein polymorphism binds to Copper (PMID 16847141)
- PRNP protein results in decreased susceptibility to Copper (PMID 21537833)
- PRNP protein results in increased reduction of Copper (PMID 12572668)
- [Disulfiram binds to Copper] which results in decreased expression of PROK2 mRNA (PMID 24690739)
- [NSC 689534 binds to Copper] which results in increased expression of PROM1 mRNA (PMID 20971185)
- [NSC 689534 binds to Copper] which results in increased expression of PRPH mRNA (PMID 20971185)
- [Chelating Agents binds to Copper] which results in decreased expression of PRPS1 mRNA (PMID 31162603)
- [NSC 689534 binds to Copper] which results in decreased expression of PRR16 mRNA (PMID 20971185)
- [NSC 689534 binds to Copper] which results in decreased expression of PRR5 mRNA (PMID 20971185)
- [NSC 689534 binds to Copper] which results in decreased expression of PRRG4 mRNA (PMID 20971185)
- [NSC 689534 binds to Copper] which results in increased expression of PRSS23 mRNA (PMID 20971185)
- [Disulfiram binds to Copper] which results in decreased expression of PRSS8 mRNA (PMID 24690739)
- [NSC 689534 binds to Copper] which results in decreased expression of PRXL2B mRNA (PMID 20971185)
- [Chelating Agents binds to Copper] which results in increased expression of PSAT1 mRNA (PMID 30911355)
- [Disulfiram binds to Copper] which results in increased expression of PSAT1 mRNA (PMID 24690739)
- PSEN1 protein results in increased uptake of Copper (PMID 21239495)
- [Disulfiram binds to Copper] which results in increased expression of PSG11 mRNA (PMID 24690739)
- [Disulfiram binds to Copper] which results in increased expression of PSG5 mRNA (PMID 24690739)
- [Disulfiram binds to Copper] which results in increased expression of PSG9 mRNA (PMID 24690739)
- [Disulfiram binds to Copper] which results in decreased expression of PSMC4 mRNA (PMID 24690739)
- [NSC 689534 binds to Copper] which results in increased expression of PSMD7 mRNA (PMID 20971185)
- PSME1 protein binds to Copper (PMID 15359738)
- [Disulfiram binds to Copper] which results in decreased expression of PSPN mRNA (PMID 24690739)
- [NSC 689534 binds to Copper] which results in decreased expression of PSRC1 mRNA (PMID 20971185)
- [NSC 689534 binds to Copper] which results in decreased expression of PTBP1 mRNA (PMID 20971185)
- [Chelating Agents binds to Copper] which results in increased expression of PTCH1 mRNA (PMID 30911355)
- [Chelating Agents binds to Copper] which results in increased expression of PTEN mRNA (PMID 30911355)
- [Copper co-treated with Disulfiram] results in decreased expression of PTEN protein (PMID 20424113)
- [NSC 689534 binds to Copper] which results in decreased expression of PTGER2 mRNA (PMID 20971185)
- [NSC 689534 binds to Copper] which results in decreased expression of PTGER4 mRNA (PMID 20971185)
- [Copper results in increased activity of TP53 protein] which results in increased expression of PTGES mRNA (PMID 16391388)
- [Disulfiram binds to Copper] which results in decreased expression of PTGES3 mRNA (PMID 24690739)
- PTGES3 protein binds to Copper (PMID 15359738)
- [NSC 689534 binds to Copper] which results in increased expression of PTGR1 mRNA (PMID 20971185)
- [NSC 689534 binds to Copper] which results in decreased expression of PTGR2 mRNA (PMID 20971185)
- [Chelating Agents binds to Copper] which affects the expression of PTGS2 mRNA (PMID 30911355)
- [NSC 689534 binds to Copper] which results in increased expression of PTHLH mRNA (PMID 20971185)
- [Chelating Agents binds to Copper] which results in increased expression of PTK2 mRNA (PMID 30911355)
- [Disulfiram binds to Copper] which results in decreased expression of PTMA mRNA (PMID 24690739)
- [NSC 689534 binds to Copper] which results in decreased expression of PTMA mRNA (PMID 20971185)
- [NSC 689534 binds to Copper] which results in increased expression of PTPDC1 mRNA (PMID 20971185)
- [Chelating Agents binds to Copper] which results in increased expression of PTPN13 mRNA (PMID 30911355)
- [NSC 689534 binds to Copper] which results in decreased expression of PTPN3 mRNA (PMID 20971185)
- [NSC 689534 binds to Copper] which results in increased expression of PTPRB mRNA (PMID 20971185)
- [NSC 689534 binds to Copper] which results in increased expression of PTPRH mRNA (PMID 20971185)
- [NSC 689534 binds to Copper] which results in increased expression of PTPRM mRNA (PMID 20971185)
- [Chelating Agents binds to Copper] which results in increased expression of PTPRR mRNA (PMID 30911355)
- [NSC 689534 binds to Copper] which results in increased expression of PTPRR mRNA (PMID 20971185)
- [Chelating Agents binds to Copper] which results in decreased expression of PTTG1 mRNA (PMID 30911355)
- [NSC 689534 binds to Copper] which results in decreased expression of PTTG1 mRNA (PMID 20971185)
- [Disulfiram binds to Copper] which results in increased expression of PTX3 mRNA (PMID 24690739)
- [NSC 689534 binds to Copper] which results in increased expression of PTX3 mRNA (PMID 20971185)
- [NSC 689534 binds to Copper] which results in decreased expression of PWP2 mRNA (PMID 20971185)
- [NSC 689534 binds to Copper] which results in increased expression of PXDC1 mRNA (PMID 20971185)
- [NSC 689534 binds to Copper] which results in decreased expression of PYCR3 mRNA (PMID 20971185)
- [NSC 689534 binds to Copper] which results in increased expression of QKI mRNA (PMID 20971185)
- [NSC 689534 binds to Copper] which results in increased expression of QSOX1 mRNA (PMID 20971185)
- [NSC 689534 binds to Copper] which results in increased expression of RAB23 mRNA (PMID 20971185)
- [Chelating Agents binds to Copper] which results in decreased expression of RAB35 mRNA (PMID 31162603)
- [NSC 689534 binds to Copper] which results in increased expression of RAB39B mRNA (PMID 20971185)
- [Disulfiram binds to Copper] which results in decreased expression of RAB40A mRNA (PMID 24690739)
- [Thiosemicarbazones binds to Copper] which results in increased expression of RAB4A protein (PMID 20931265)
- [Disulfiram binds to Copper] which results in decreased expression of RAB5C mRNA (PMID 24690739)
- [NSC 689534 binds to Copper] which results in decreased expression of RABL6 mRNA (PMID 20971185)
- [Chelating Agents binds to Copper] which results in increased expression of RAC1 mRNA (PMID 30911355)
- [Disulfiram binds to Copper] which results in decreased expression of RAC1 mRNA (PMID 24690739)
- [Chelating Agents binds to Copper] which results in decreased expression of RAC2 mRNA (PMID 30911355)
- [Chelating Agents binds to Copper] which results in decreased expression of RAC3 mRNA (PMID 30911355)
- [NSC 689534 binds to Copper] which results in decreased expression of RACGAP1 mRNA (PMID 20971185)
- RACK1 protein binds to Copper (PMID 15359738)
- [Chelating Agents binds to Copper] which results in increased expression of RAD21 mRNA (PMID 30911355)
- [Thiosemicarbazones binds to Copper] which results in decreased expression of RAD50 protein (PMID 20931265)
- [NSC 689534 binds to Copper] which results in decreased expression of RAD51 mRNA (PMID 20971185)
- [NSC 689534 binds to Copper] which results in decreased expression of RAD51AP1 mRNA (PMID 20971185)
- [NSC 689534 binds to Copper] which results in decreased expression of RAD54B mRNA (PMID 20971185)
- [NSC 689534 binds to Copper] which results in decreased expression of RAD54L mRNA (PMID 20971185)
- [NSC 689534 binds to Copper] which results in increased expression of RADX mRNA (PMID 20971185)
- [Chelating Agents binds to Copper] which results in increased expression of RAF1 mRNA (PMID 30911355)
- [Thiosemicarbazones binds to Copper] which results in increased expression of RAF1 protein (PMID 20931265)
- [Disulfiram binds to Copper] which results in decreased expression of RAI2 mRNA (PMID 24690739)
- [Chelating Agents binds to Copper] which results in increased expression of RALGDS mRNA (PMID 30911355)
- [Disulfiram binds to Copper] which results in decreased expression of RAMAC mRNA (PMID 24690739)
- [NSC 689534 binds to Copper] which results in decreased expression of RAMP1 mRNA (PMID 20971185)
- [NSC 689534 binds to Copper] which results in decreased expression of RANBP1 mRNA (PMID 20971185)
- RANBP1 protein binds to Copper (PMID 15359738)
- [Chelating Agents binds to Copper] which results in increased expression of RAP1B mRNA (PMID 30911355)
- [Chelating Agents binds to Copper] which results in increased expression of RAPGEF1 mRNA (PMID 31162603)
- [Chelating Agents binds to Copper] which results in increased expression of RAPGEF2 mRNA (PMID 30911355)
- [NSC 689534 binds to Copper] which results in increased expression of RAPGEF2 mRNA (PMID 20971185)
- [NSC 689534 binds to Copper] which results in decreased expression of RAPGEF5 mRNA (PMID 20971185)
- [NSC 689534 binds to Copper] which results in increased expression of RAPH1 mRNA (PMID 20971185)
- [Chelating Agents binds to Copper] which results in increased expression of RARA mRNA (PMID 30911355)
- [Chelating Agents binds to Copper] which results in decreased expression of RARB mRNA (PMID 30911355)
- [Disulfiram binds to Copper] which results in increased expression of RASA1 mRNA (PMID 24690739)
- [Chelating Agents binds to Copper] which results in increased expression of RASA2 mRNA (PMID 30911355)
- [Disulfiram binds to Copper] which results in decreased expression of RASD1 mRNA (PMID 24690739)
- [NSC 689534 binds to Copper] which results in increased expression of RASD1 mRNA (PMID 20971185)
- [Chelating Agents binds to Copper] which results in decreased expression of RASGRF2 mRNA (PMID 30911355)
- [Chelating Agents binds to Copper] which results in decreased expression of RASGRP3 mRNA (PMID 30911355)
- [Disulfiram binds to Copper] which results in decreased expression of RASL11B mRNA (PMID 24690739)
- [NSC 689534 binds to Copper] which results in increased expression of RASSF6 mRNA (PMID 20971185)
- [NSC 689534 binds to Copper] which results in decreased expression of RAVER2 mRNA (PMID 20971185)
- [Chelating Agents binds to Copper] which results in increased expression of RB1 mRNA (PMID 30911355)
- [NSC 689534 binds to Copper] which results in increased expression of RB1CC1 mRNA (PMID 20971185)
- [NSC 689534 binds to Copper] which results in decreased expression of RBBP7 mRNA (PMID 20971185)
- [NSC 689534 binds to Copper] which results in decreased expression of RBBP9 mRNA (PMID 20971185)
- [NSC 689534 binds to Copper] which results in increased expression of RBCK1 mRNA (PMID 20971185)
- [NSC 689534 binds to Copper] which results in decreased expression of RBFA mRNA (PMID 20971185)
- [Disulfiram binds to Copper] which results in decreased expression of RBIS mRNA (PMID 24690739)
- [Chelating Agents binds to Copper] which results in increased expression of RBL1 mRNA (PMID 30911355)
- [NSC 689534 binds to Copper] which results in decreased expression of RBL1 mRNA (PMID 20971185)
- [NSC 689534 binds to Copper] which results in decreased expression of RBM12 mRNA (PMID 20971185)
- [NSC 689534 binds to Copper] which results in decreased expression of RBM15B mRNA (PMID 20971185)
- [Disulfiram binds to Copper] which results in decreased expression of RBM18 mRNA (PMID 24690739)
- [NSC 689534 binds to Copper] which results in increased expression of RBM24 mRNA (PMID 20971185)
- [Disulfiram binds to Copper] which results in decreased expression of RBM48 mRNA (PMID 24690739)
- [NSC 689534 binds to Copper] which results in decreased expression of RBM8A mRNA (PMID 20971185)
- [Chelating Agents binds to Copper] which results in decreased expression of RBX1 mRNA (PMID 30911355)
- [Chelating Agents binds to Copper] which results in increased expression of RCHY1 mRNA (PMID 30911355)
- [NSC 689534 binds to Copper] which results in decreased expression of RECQL4 mRNA (PMID 20971185)
- [NSC 689534 binds to Copper] which results in decreased expression of REG4 mRNA (PMID 20971185)
- [Chelating Agents binds to Copper] which results in decreased expression of RELA protein modified form (PMID 30911355)
- [Chelating Agents binds to Copper] which results in decreased phosphorylation of RELA protein (PMID 30911355)
- [Chelating Agents binds to Copper] which results in increased expression of RELA mRNA (PMID 30911355)
- RELA mRNA affects the reaction [Copper results in increased expression of SRXN1 mRNA] (PMID 19747488)
- RELA mRNA affects the reaction [Copper results in increased expression of ZFAND2A mRNA] (PMID 19747488)
- [Chelating Agents binds to Copper] which results in increased expression of RELB mRNA (PMID 30911355)
- [Disulfiram binds to Copper] which results in decreased expression of REP15 mRNA (PMID 24690739)
- [NSC 689534 binds to Copper] which results in increased expression of RESF1 mRNA (PMID 20971185)
- [NSC 689534 binds to Copper] which results in decreased expression of RFC2 mRNA (PMID 20971185)
- [NSC 689534 binds to Copper] which results in decreased expression of RFC4 mRNA (PMID 20971185)
- [NSC 689534 binds to Copper] which results in decreased expression of RFC5 mRNA (PMID 20971185)
- [NSC 689534 binds to Copper] which results in increased expression of RFPL3S mRNA (PMID 20971185)
- [Disulfiram binds to Copper] which results in increased expression of RFTN1 mRNA (PMID 24690739)
- [Disulfiram binds to Copper] which results in decreased expression of RFTN2 mRNA (PMID 24690739)
- [Chelating Agents binds to Copper] which results in increased expression of RFWD2 mRNA (PMID 30911355)
- [Disulfiram binds to Copper] which results in decreased expression of RGCC mRNA (PMID 24690739)
- [Disulfiram binds to Copper] which results in increased expression of RGS11 mRNA (PMID 24690739)
- [NSC 689534 binds to Copper] which results in decreased expression of RGS12 mRNA (PMID 20971185)
- [Disulfiram binds to Copper] which results in decreased expression of RGS16 mRNA (PMID 24690739)
- [NSC 689534 binds to Copper] which results in decreased expression of RGS19 mRNA (PMID 20971185)
- [Disulfiram binds to Copper] which results in decreased expression of RGS2 mRNA (PMID 24690739)
- [NSC 689534 binds to Copper] which results in increased expression of RGS7 mRNA (PMID 20971185)
- [Disulfiram binds to Copper] which results in increased expression of RHBDF1 mRNA (PMID 24690739)
- [Disulfiram binds to Copper] which results in increased expression of RHBDF2 mRNA (PMID 24690739)
- [Chelating Agents binds to Copper] which results in increased expression of RHEB mRNA (PMID 30911355)
- [NSC 689534 binds to Copper] which results in decreased expression of RHNO1 mRNA (PMID 20971185)
- [Disulfiram binds to Copper] which results in decreased expression of RHOB mRNA (PMID 24690739)
- [NSC 689534 binds to Copper] which results in increased expression of RHOB mRNA (PMID 20971185)
- [NSC 689534 binds to Copper] which results in decreased expression of RHOBTB1 mRNA (PMID 20971185)
- [NSC 689534 binds to Copper] which results in increased expression of RHOF mRNA (PMID 20971185)
- [Chelating Agents binds to Copper] which affects the expression of RIGI mRNA (PMID 30911355)
- [NSC 689534 binds to Copper] which results in decreased expression of RILPL2 mRNA (PMID 20971185)
- [NSC 689534 binds to Copper] which results in increased expression of RIMKLA mRNA (PMID 20971185)
- [NSC 689534 binds to Copper] which results in decreased expression of RIOX1 mRNA (PMID 20971185)
- [Chelating Agents binds to Copper] which results in increased expression of RIPK1 mRNA (PMID 30911355)
- [NSC 689534 binds to Copper] which results in decreased expression of RIPPLY3 mRNA (PMID 20971185)
- [NSC 689534 binds to Copper] which results in increased expression of RIT1 mRNA (PMID 20971185)
- [NSC 689534 binds to Copper] which results in decreased expression of RITA1 mRNA (PMID 20971185)
- [NSC 689534 binds to Copper] which results in decreased expression of RMI2 mRNA (PMID 20971185)
- [NSC 689534 binds to Copper] which results in decreased expression of RNASEH2A mRNA (PMID 20971185)
- [NSC 689534 binds to Copper] which results in increased expression of RND1 mRNA (PMID 20971185)
- [NSC 689534 binds to Copper] which results in increased expression of RND3 mRNA (PMID 20971185)
- [NSC 689534 binds to Copper] which results in increased expression of RNF103 mRNA (PMID 20971185)
- [NSC 689534 binds to Copper] which results in decreased expression of RNF157 mRNA (PMID 20971185)
- [Disulfiram binds to Copper] which results in increased expression of RNF207 mRNA (PMID 24690739)
- [Copper co-treated with [arsenic trichloride results in increased abundance of Arsenic]] results in decreased expression of RNR1 mRNA (PMID 35809665)
- [Copper co-treated with [arsenic trichloride results in increased abundance of Arsenic]] results in decreased expression of RNR2 mRNA (PMID 35809665)
- [Disulfiram binds to Copper] which results in decreased expression of RPL23 mRNA (PMID 24690739)
- [Disulfiram binds to Copper] which results in decreased expression of RPL29 mRNA (PMID 24690739)
- [NSC 689534 binds to Copper] which results in increased expression of RPL37 mRNA (PMID 20971185)
- [Disulfiram binds to Copper] which results in decreased expression of RPL38 mRNA (PMID 24690739)
- [Disulfiram binds to Copper] which results in decreased expression of RPLP2P3 mRNA (PMID 24690739)
- [Copper results in increased activity of TP53 protein] which results in increased expression of RPRM mRNA (PMID 16391388)
- [Copper co-treated with [arsenic trichloride results in increased abundance of Arsenic]] results in decreased expression of RPS12 mRNA (PMID 35809665)
- [Copper co-treated with [arsenic trichloride results in increased abundance of Arsenic]] results in decreased expression of RPS13 mRNA (PMID 35809665)
- [Disulfiram binds to Copper] which results in decreased expression of RPS15 mRNA (PMID 24690739)
- [Copper co-treated with [arsenic trichloride results in increased abundance of Arsenic]] results in decreased expression of RPS19 mRNA (PMID 35809665)
- RPS2 protein binds to Copper (PMID 15359738)
- [Copper co-treated with [arsenic trichloride results in increased abundance of Arsenic]] results in decreased expression of RPS24 mRNA (PMID 35809665)
- [Copper co-treated with [arsenic trichloride results in increased abundance of Arsenic]] results in decreased expression of RPS25 mRNA (PMID 35809665)
- [Disulfiram binds to Copper] which results in decreased expression of RPS26P35 mRNA (PMID 24690739)
- [Copper co-treated with [arsenic trichloride results in increased abundance of Arsenic]] results in decreased expression of RPS27 mRNA (PMID 35809665)
- [Copper co-treated with [arsenic trichloride results in increased abundance of Arsenic]] results in decreased expression of RPS27A mRNA (PMID 35809665)
- [Disulfiram binds to Copper] which results in decreased expression of RPS27P29 mRNA (PMID 24690739)
- [Chelating Agents binds to Copper] which results in decreased expression of RPS6KA1 mRNA (PMID 30911355)
- [NSC 689534 binds to Copper] which results in increased expression of RPS6KA2 mRNA (PMID 20971185)
- [Chelating Agents binds to Copper] which results in increased expression of RPS6KA3 mRNA (PMID 30911355)
- [Chelating Agents binds to Copper] which results in decreased expression of RPS6KA4 mRNA (PMID 30911355)
- [Chelating Agents binds to Copper] which results in increased expression of RPS6KA5 mRNA (PMID 30911355)
- [Chelating Agents binds to Copper] which results in increased expression of RPS6KA6 mRNA (PMID 30911355)
- [Chelating Agents binds to Copper] which results in increased expression of RPS6KB1 mRNA (PMID 30911355)
- [Chelating Agents binds to Copper] which results in decreased expression of RPS6KB2 mRNA (PMID 30911355)
- [Disulfiram binds to Copper] which results in decreased expression of RPS7 mRNA (PMID 24690739)
- RPSA protein binds to Copper (PMID 15359738)
- [Chelating Agents binds to Copper] which results in decreased expression of RPTOR mRNA (PMID 30911355)
- [NSC 689534 binds to Copper] which results in decreased expression of RPUSD3 mRNA (PMID 20971185)
- [Disulfiram binds to Copper] which results in decreased expression of RRAD mRNA (PMID 24690739)
- [NSC 689534 binds to Copper] which results in increased expression of RRAD mRNA (PMID 20971185)
- [NSC 689534 binds to Copper] which results in increased expression of RRAGC mRNA (PMID 20971185)
- [Disulfiram binds to Copper] which results in decreased expression of RRAGD mRNA (PMID 24690739)
- [NSC 689534 binds to Copper] which results in increased expression of RRAGD mRNA (PMID 20971185)
- [Chelating Agents binds to Copper] which results in increased expression of RRAS mRNA (PMID 30911355)
- [Disulfiram binds to Copper] which results in increased expression of RRAS mRNA (PMID 24690739)
- [Chelating Agents binds to Copper] which results in increased expression of RRAS2 mRNA (PMID 30911355)
- [NSC 689534 binds to Copper] which results in decreased expression of RRM1 mRNA (PMID 20971185)
- [Chelating Agents binds to Copper] which results in increased expression of RRM2 mRNA (PMID 30911355)
- [NSC 689534 binds to Copper] which results in decreased expression of RRM2 mRNA (PMID 20971185)
- [Chelating Agents binds to Copper] which results in increased expression of RRM2B mRNA (PMID 30911355)
- [NSC 689534 binds to Copper] which results in decreased expression of RRP7A mRNA (PMID 20971185)
- [Disulfiram binds to Copper] which results in increased expression of RSAD2 mRNA (PMID 24690739)
- [NSC 689534 binds to Copper] which results in increased expression of RSRP1 mRNA (PMID 20971185)
- [NSC 689534 binds to Copper] which results in increased expression of RTCA mRNA (PMID 20971185)
- [NSC 689534 binds to Copper] which results in decreased expression of RTKN mRNA (PMID 20971185)
- [NSC 689534 binds to Copper] which results in increased expression of RTN4 mRNA (PMID 20971185)
- [NSC 689534 binds to Copper] which results in decreased expression of RTN4IP1 mRNA (PMID 20971185)
- [NSC 689534 binds to Copper] which results in increased expression of RUFY3 mRNA (PMID 20971185)
- [Chelating Agents binds to Copper] which results in increased expression of RUNX1 mRNA (PMID 30911355, 31162603)
- [NSC 689534 binds to Copper] which results in increased expression of RUSC2 mRNA (PMID 20971185)
- [NSC 689534 binds to Copper] which results in decreased expression of RUVBL1 mRNA (PMID 20971185)
- [NSC 689534 binds to Copper] which results in decreased expression of RUVBL2 mRNA (PMID 20971185)
- [Chelating Agents binds to Copper] which results in decreased expression of RXRA mRNA (PMID 30911355)
- [Disulfiram binds to Copper] which results in decreased expression of RYBP mRNA (PMID 24690739)
- [NSC 689534 binds to Copper] which results in increased expression of RYBP mRNA (PMID 20971185)
- [Calcium co-treated with Copper] binds to and affects the folding of S100A13 protein (PMID 16766622)
- Ascorbic Acid inhibits the reaction [Copper promotes the reaction [S100A2 protein binds to S100A2 protein]] (PMID 21924240)
- Copper promotes the reaction [S100A2 protein binds to S100A2 protein] (PMID 21924240)
- Dithiothreitol inhibits the reaction [Copper promotes the reaction [S100A2 protein binds to S100A2 protein]] (PMID 21924240)
- Edetic Acid inhibits the reaction [Copper promotes the reaction [S100A2 protein binds to S100A2 protein]] (PMID 21924240)
- Pentetic Acid inhibits the reaction [Copper promotes the reaction [S100A2 protein binds to S100A2 protein]] (PMID 21924240)
- Ascorbic Acid inhibits the reaction [Copper promotes the reaction [S100A4 protein binds to S100A4 protein]] (PMID 21924240)
- Copper promotes the reaction [S100A4 protein binds to S100A4 protein] (PMID 21924240)
- Dithiothreitol inhibits the reaction [Copper promotes the reaction [S100A4 protein binds to S100A4 protein]] (PMID 21924240)
- Edetic Acid inhibits the reaction [Copper promotes the reaction [S100A4 protein binds to S100A4 protein]] (PMID 21924240)
- Pentetic Acid inhibits the reaction [Copper promotes the reaction [S100A4 protein binds to S100A4 protein]] (PMID 21924240)
- Quercetin inhibits the reaction [Copper promotes the reaction [S100A4 protein binds to S100A4 protein]] (PMID 21924240)
- S100A8 protein binds to Copper (PMID 14534351)
- [Disulfiram binds to Copper] which results in decreased expression of S100P mRNA (PMID 24690739)
- [NSC 689534 binds to Copper] which results in increased expression of S100P mRNA (PMID 20971185)
- [NSC 689534 binds to Copper] which results in decreased expression of SAC3D1 mRNA (PMID 20971185)
- [Disulfiram binds to Copper] which results in decreased expression of SAP18 mRNA (PMID 24690739)
- [NSC 689534 binds to Copper] which results in decreased expression of SAPCD2 mRNA (PMID 20971185)
- [Disulfiram binds to Copper] which results in decreased expression of SAR1B mRNA (PMID 24690739)
- [Disulfiram binds to Copper] which results in decreased expression of SAT1 mRNA (PMID 24690739)
- [NSC 689534 binds to Copper] which results in increased expression of SAT1 mRNA (PMID 20971185)
- [Thiosemicarbazones binds to Copper] which results in increased expression of SATB1 protein (PMID 20931265)
- [Disulfiram binds to Copper] which results in decreased expression of SBDS mRNA (PMID 24690739)
- [NSC 689534 binds to Copper] which results in increased expression of SCAF11 mRNA (PMID 20971185)
- [NSC 689534 binds to Copper] which results in decreased expression of SCARA3 mRNA (PMID 20971185)
- [NSC 689534 binds to Copper] which results in decreased expression of SCARB1 mRNA (PMID 20971185)
- [Disulfiram binds to Copper] which results in increased expression of SCARF2 mRNA (PMID 24690739)
- [NSC 689534 binds to Copper] which results in decreased expression of SCD mRNA (PMID 20971185)
- [NSC 689534 binds to Copper] which results in decreased expression of SCD5 mRNA (PMID 20971185)
- [NSC 689534 binds to Copper] which results in increased expression of SCEL mRNA (PMID 20971185)
- [NSC 689534 binds to Copper] which results in decreased expression of SCFD2 mRNA (PMID 20971185)
- [NSC 689534 binds to Copper] which results in increased expression of SCG5 mRNA (PMID 20971185)
- [NSC 689534 binds to Copper] which results in decreased expression of SCIN mRNA (PMID 20971185)
- [NSC 689534 binds to Copper] which results in increased expression of SCN8A mRNA (PMID 20971185)
- [Disulfiram binds to Copper] which results in decreased expression of SCNM1 mRNA (PMID 24690739)
- Copper binds to and affects the folding of SCO1 protein (PMID 16735468)
- SCO1 gene mutant form results in decreased abundance of Copper (PMID 21563821)
- [SCO2 protein affects the oxidation of SCO1 protein] which affects the abundance of Copper (PMID 23345593)
- SCO2 gene mutant form results in decreased abundance of Copper (PMID 21563821)
- [NSC 689534 binds to Copper] which results in decreased expression of SCRN2 mRNA (PMID 20971185)
- [NSC 689534 binds to Copper] which results in increased expression of SCYL2 mRNA (PMID 20971185)
- [NSC 689534 binds to Copper] which results in decreased expression of SDC1 mRNA (PMID 20971185)
- [NSC 689534 binds to Copper] which results in decreased expression of SDCCAG8 mRNA (PMID 20971185)
- [NSC 689534 binds to Copper] which results in decreased expression of SDHA mRNA (PMID 20971185)
- [NSC 689534 binds to Copper] which results in increased expression of SEC11C mRNA (PMID 20971185)
- [NSC 689534 binds to Copper] which results in increased expression of SEC24D mRNA (PMID 20971185)
- [Disulfiram binds to Copper] which results in decreased expression of SEC61B mRNA (PMID 24690739)
- [NSC 689534 binds to Copper] which results in decreased expression of SEC62 mRNA (PMID 20971185)
- [NSC 689534 binds to Copper] which results in increased expression of SEL1L mRNA (PMID 20971185)
- [Disulfiram binds to Copper] which results in increased expression of SEL1L3 mRNA (PMID 24690739)
- [NSC 689534 binds to Copper] which results in increased expression of SEL1L3 mRNA (PMID 20971185)
- [neocuproine affects the abundance of Copper] inhibits the reaction [TNF protein results in increased expression of SELE mRNA] (PMID 12633744)
- [neocuproine affects the abundance of Copper] inhibits the reaction [TNF protein results in increased expression of SELE protein] (PMID 12633744)
- SELENBP1 gene SNP affects the abundance of Copper (PMID 23720494)
- [NSC 689534 binds to Copper] which results in increased expression of SELENOK mRNA (PMID 20971185)
- [Disulfiram binds to Copper] which results in decreased expression of SEM1 mRNA (PMID 24690739)
- [NSC 689534 binds to Copper] which results in increased expression of SEMA4D mRNA (PMID 20971185)
- [NSC 689534 binds to Copper] which results in decreased expression of SEPHS1 mRNA (PMID 20971185)
